SynGO synapse annotation of Atp6v1g1
GO-CAM causal activity model. Organism: Rattus norvegicus.
Rationale: This annotation is part of a systematic annotation of all synaptic vesicle V-ATPases. Rationale: The luminal V-ATPase is known to be present in the membrane of synaptic vesicles where it drives the import of neurotransmitter molecules via a range of antiporter protein complexes (PMID:28383767). The mammalian V-ATPases consists of a peripheral V1 domain and an integral V0 domain (PMID: 16524922). Two-step differential centrifugation and a high-affinity effector protein SidK was used to purify mammalian V-ATPase subunit homologs from synaptic vesicles of rat brain. SDS-PAGE was used to isolate V-ATPase subunits (Fig1B and S1A) and was subjected to mass spectrometry for subunit identification (Fig1C and S1B). Cryogenic Electron Microscopy was used to yield 3D atomic maps of the V-ATPase V1 (Fig 1D, 2A, S5 and S7) and V0 subunits (Fig3A) and demonstrates that ATP6V1G1 is part of the V1 domain of mammalian V-ATPase. - Based on the constructed 3D cryogenic electron microscopic model , the "extrinsic component of ... membrane" term was chosen.. Experimental description: Membranes enriched for synaptic vesicles were collected from adult Norwegian rat brains. SidK1-278-3xFLAG solution applied to agarose beads and centrifuged. The flow through was then subjected to SDS-PAGE, mass spectropmetry and cryoEM.
Gene products: Atp6v1g1

Annotated activities:
1. activity of Atp6v1g1 [cell fractionation, electron microscopy, mass spectrometry, qualitative western immunoblotting: PMID 32165585]
   occurs in: extrinsic component of synaptic vesicle membrane [PMID 32165585]